Alkylation, DNA leads to Inadequate DNA repair
Key event relationship 24, AOP-Wiki
Upstream event: Alkylation, DNA
Downstream event: Inadequate DNA repair

Taxa (evidence): Syrian golden hamster (moderate), mouse (moderate)

Part of:
- Alkylation of DNA in male pre-meiotic germ cells leading to heritable mutations (AOP 15)
- Alkylation of DNA leading to cancer 1 (AOP 139)
- Alkylation of DNA leading to decreased sperm count (AOP 322)

Description:
Alkylated DNA may be tolerated and/or repaired error-free by a variety of DNA repair pathways. However, at high doses, it is established that the primary DNA repair pathway (O6-Alkylguanine-DNA alkyltransferase: AGT) responsible for removing alkylated DNA becomes saturated. This may lead to several potential adduct fates: (i) error-free repair of the DNA adduct using alternative DNA repair mechanisms; (ii) no repair (DNA damage is retained); or (iii) instability in the DNA duplex leading to DNA strand breaks and possibly activation of DNA damage signaling. For repair of alkyl adducts it is well established that the O6-alkylguanine-DNA alkyltransferase pathway becomes saturated at high doses leading to insufficient repair at high doses.

Biological plausibility:
General details: The weight of evidence for this KER is strong. It is widely accepted that damaged DNA is subject to repair, and that in the absence of DNA repair, mutations will ensue. Specifically, AGT (Damage Reversal DNA repair: pathway #1 in KE155), also known as O6-methylguanine-DNA methyltransferase (MGMT), reverses alkylation damage by directly transferring alkyl groups from the O6 position of guanine to a cysteine residue on the AGT (or MGMT) molecule, restoring the DNA in a single step. However, transfer of the alky group to AGT results in concomitant inactivation of AGT (Pegg 2011). The mammalian protein is also active on O6-ethylguanine and can remove only one ethyl group from DNA, following which the protein is degraded. Thus, high levels of alkylation damage overwhelm the cellular AGT capacity to remove lesions. In mammalian cells, O4-ethylthymine and O2-ethylthymine are poor substrates for AGT (Fang et al. 2010) and no other DNA repair pathway has been identified that is able to efficiently repair these lesions; consequently, these lesions are extremely persistent in cells. Reviews on this topic have been published (Kaina et al. 2007; Pegg 2011). In the absence of the AGT/MGMT pathway, other DNA repair pathways may be invoked, but the relative efficiency of these pathways is not well understood (further details described below).
The role of nucleotide excision repair (NER; excision repair pathways: #2 in KE155) in alkylation damage repair in mammalian cells remains unclear. Earlier studies using human cell lines suggested that both AGT and NER may be involved in the repair of O6-ethylguanine (Bronstein et al. 1991; Bronstein et al. 1992). Very recently, an alkyltransferase like protein (ATL1) that has homology to AGT has been identified in a range of prokaryotes and lower eukaryotes. This protein has no alkyltransferase activity but can couple O6-alkylguanine damage to NER (Latypov et al. 2012). ATL1 proteins have not yet been identified in mammals.
Some alkyl adducts, such as N7-ethylguanine and N3-ethyladenine, are inherently unstable and may depurinate (i.e., hydrolytic cleavage of the glycosidic bond, which releases adenine or guanine). The resultant abasic sites are normally repaired through error-free pathways although they may occasionally be transformed to DNA strand breaks. In mammals, N-methylpurine DNA glycosylases, such as alkyladenine DNA glycosylase (AAG), have a wide range of substrates including N7-alkylguanine and N3-alkyladenine derivatives (Wyatt et al. 1999). However, there are no specific reports in the literature that the ethylated derivatives are AAG substrates. Glycosylases such as AAG yield abasic sites that are processed as described above. An alternative repair mechanism for repairing minor lesions such as N3-ethylcytosine and N1-ethyladenine is through oxidative dealkylation catalyzed by AlkB and mammalian homologs (Drabløs et al. 2004). This pathway is an error-free damage reversal pathway that releases the oxidized ethyl group as acetaldehyde (Duncan et al. 2002).
A final mechanism through which DNA repair pathways may influence the fate of alkylation damage is through futile cycling of the mismatch repair (MMR; excision repair pathways: #2 in KE155) system at an O6-alkyl G:T mispair. In this scenario, unrepaired O6-alkylguanine is able to mispair with T, and the mispair is recognized by MMR enzymes resulting in the removal of the newly incorporated thymine from the nascent strand opposite the O6-alkyguanine adduct. During DNA repair synthesis, O6-alkylguanine preferentially pairs once again with thymine, reinitiating the repair/synthesis cycle. This iteration of excision and synthesis may produce strand breaks and activate damage signaling pathways (York and Modrich 2006).
If the pathways described above become saturated or do not operate properly, the alkylated DNA will not be repaired and will provide a template for replication of this damaged DNA. This is widely understood and accepted. Many studies have demonstrated that the introduction of plasmids or vectors with alkylated DNA (i.e., unrepaired lesions) into prokaryotic and eukaryotic cells, followed by replication, results in the formation of mutations at the alkylated sites, and that the probability of a mutation occurring at the alkylated site is modified by specific DNA repair genes/pathways (reviewed in Basu and Essigmann 1990; Shrivastav et al. 2010).

Empirical evidence:
Insufficient repair is inferred from the formation and retention of adducts, and the formation of increased numbers of mutations above background (i.e., KE185 - methodologies described therein).
A variety of studies show that alkylated DNA persists for prolonged periods of time post-exposure. For example, persistence of different alkylated nucleotides was shown in livers and brains of C57BL mice exposed to N-methyl-N-nitrosourea, N-ethyl-N-nitrosourea and ethyl methanesulfonate using high-performance liquid chromatography several days post-exposure (Frei et al., 1978). The stability of methyl and ethyl adducts in somatic tissues for various adduct types is summarized in Beranuk, 1990. The in vivo liver half life of methyl adducts ranges from 0-3 days, and liver ethyl adduct half lives can be up to 17 days, indicating poorer repair of oxygen-bound ethyl adducts. This prolonged retention of adducts indicates that there is insufficient repair by AGT or other DNA repair pathways of these adducts.
Studies in both hamsters and rats show persistence of alkylated nucleotides several days post-exposure, indicating lack of DNA repair of some adducts (Scherer et al. 1987; Seiler et al. 1997). For example, 101xC3H mouse hybrid testes exhibited DNA adducts within 1 hour of exposure to ENU (10 or 100 mg/kg by i.p.), but some adducts remained unrepaired six days post-exposure (Sega et al. 1986). O6-ethylguanine adducts were also found in hamster spermatogonia DNA up to four days after exposure to DEN (100 µg/g body weight) (Seiler et al. 1997). O6-ethylguanine adducts were found in spermatogonia 1.5 hours post-exposure to ENU in Syrian Golden hamsters (Seiler et al. 1997). Approximately 30% persisted in spermatogonia four days post-exposure. Moreover, the amount of O6-ethylguanine recovered after a 100 mg ENU/kg exposure was 40% greater than predicted from a linear extrapolation of the amount of O6-ethylguanine recovered after exposure to 10 mg/kg. The data suggest that the high dose exposure to ENU results in depletion of AGT within the testis and permits O6-ethylguanine to persist at higher levels than would be predicted from lower exposure. The relationship between dose and formation of DNA adducts in tubular germ cells is non-linear, indicating relatively rapid repair at low doses that becomes saturated at higher doses (van Zeeland et al. 1990). Thus, with increasing dose, increasing incidence of KE1 (insufficient repair) occurs. This implies that mouse spermatogonia are capable of repairing a major part of the DNA damage at low doses. However, at higher doses the repair process is saturated and mutations begin to occur. Indeed, the dose-response curve for mutations in spermatogonia measured in sperm of exposed males is sub-linear with a clear point of inflection at low sub-chronic doses of ENU (O’Brien et al. 2015).
Finally, both alkyl adducts and mutations increase with increasing doses of alkylating agents in somatic cells and in male germ cells, indicating that DNA repair processes are not operating to remove all of the damage (ability to remove adducts and prevent mutations).

Uncertainties and inconsistencies:
DNA repair is not generally measured directly; thus, insufficient repair is inferred from the retention of adducts or the induction of increases in mutation frequencies post-exposure. In addition, various sizes of alkylation groups (e.g., methyl, ethyl, propyl) can be involved. Although it appears that the larger alkyl adducts tend to be more mutagenic (Beranek, 1990), this is not completely established and there are insufficient data to establish that this is true for germ cells. However, in general, this KER is biologically plausible, broadly accepted for alkyl adducts and has few uncertainties. The direct measurement of insufficient repair can be considered a data gap.

Quantitative understanding:
Is it known how much change in the first event is needed to impact the second? Are there known modulators of the response-response relationships? Are there models or extrapolation approaches that help describe those relationships?
There is a clear need to exceed a specific dose to overwhelm the DNA repair process. Kinetics of DNA repair saturation in somatic cells is described in Muller et al. (2009). The shapes of the dose-response curve for mutation induction in male germ cells is sub-linear, supporting that this effect occurs in both somatic cells and spermatogonia. There is a general understanding that methyl adducts are more readily repaired that ethyl adducts, which contributes to quantitative differences between chemicals in their genotoxic potency. There are no models that exist for this to our knowledge.

Taxonomic applicability:
DNA adducts can occur in any cell type. While there are differences across taxa, all species have some DNA repair systems in place and it is common to extrapolate conclusions across eukaryotic species.

References:
Basu, A.K. and J.M. Essigmann (1990), "Site-specific alkylated oligodeoxynucleotides: Probes for mutagenesis, DNA repair and the structure effects of DNA damage", Mutation Research, 233: 189-201.
Beranek, D.T. (1990), "Distribution of methyl and ethyl adducts following alkylation with monofunctional alkylating agents", Mutation Research , 231(1): 11-30.
Bronstein, S.M., J.E. Cochrane, T.R. Craft, J.A. Swenberg and T.R. Skopek (1991), "Toxicity, mutagenicity, and mutational spectra of N-ethyl-N-nitrosourea in human cell lines with different DNA repair phenotypes", Cancer Research, 51(19): 5188-5197.
Bronstein, S.M., T.R. Skopek and J.A. Swenberg (1992), "Efficient repair of O6-ethylguanine, but not O4-ethylthymine or O2-ethylthymine, is dependent upon O6-alkylguanine-DNA alkyltransferase and nucleotide excision repair activities in human cells", Cancer Research, 52(7): 2008-2011.
Drabløs, F., E. Feyzi, P.A. Aas, C.B. Vaagbø, B. Kavli, M.S. Bratlie, J. Peña-Diaz, M. Otterlei, G. Slupphaug and H.E. Krokan (2004), "Alkylation damage in DNA and RNA--repair mechanisms and medical significance", DNA Repair, 3(11): 1389-1407.
Duncan, T., S.C. Trewick, P. Koivisto, P.A. Bates, T. Lindahl and B. Sedgwick B (2002), "Reversal of DNA alkylation damage by two human dioxygenases", Proc. Natl. Acad. Sci. USA, 99(26): 16660-16665.
Fang, Q., S. Kanugula, J.L. Tubbs, T.A. Tainer and A.E. Pegg (2010), "Repair of O4-alkylthymine by O6-alkylguanine-DNA alkyltransferases", J. Biol. Chem. 12(285): 885-895.
Frei, J.V., D.H .Swenson, W. Warren, P.D. Lawley (1978), "Alkylation of deoxyribonucleic acid in vivo in various organs of C57BL mice by the carcinogens N-methyl-N-nitrosourea, N-ethyl-N-nitrosourea and ethyl methanesulphonate in relation to induction of thymic lymphoma. Some applications of high-pressure liquid chromatography", Biochem. J., 174(3): 1031-1044.
Kaina, B., M. Christmann, S. Naumann and W.P. Roos (2007), "MGMT: Key node in the battle against genotoxicity, carcinogenicity and apoptosis induced by alkylating agents", DNA Repair, 6: 1079–1099.
Latypov, V.F., J.L. Tubbs, A.J. Watson, A.S. Marriott, G. McGown, M. Thorncroft, O.J. Wilkinson, P. Senthong, A. Butt, A.S. Arvai, C.L. Millington, A.C. Povey, D.M. Williams, M.F. Santibanez-Koref, J.A. Tainer and G.P. Margison GP (2012), "Atl1 regulates choice between global genome and transcription-coupled repair of O(6)-alkylguanines", Mol. Cell, 47(1): 50-60.
Muller, L., E. Gocke, T. Lave and T. Pfister (2009), "Ethyl methanesulfonate toxicity in Viracept – a comprehensive assessment based on threshold data for genotoxicity", Toxicology Letters, 190: 317-329.
O’Brien, J.M., M. Walker, A. Sivathayalan, G.R. Douglas, C.L. Yauk and F. Marchetti (2015), "Sublinear response in lacZ mutant frequency of Muta™ Mouse spermatogonial stem cells after low dose subchronic exposure to N-ethyl-N-nitrosourea", Environ. Mol. Mutagen., 56(4): 347-55.
Pegg, A.E. (2011), "Multifaceted roles of alkyltransferase and related proteins in DNA repair, DNA damage, resistance to chemotherapy, and research tools", Chem. Res. Toxicol., 24(5): 618-639.
Scherer, E., A.A. Jenner and L. den Engelse (1987), "Immunocytochemical studies on the formation and repair of O6-alkylguanine in rat tissues", IARC Sci. Publ., 84: 55-8.
Sega, G.A., C.R. Rohrer, H.R. Harvey and A.E. Jetton (1986), "Chemical dosimetry of ethyl nitrosourea in the mouse testis", Mutat. Res., 159(1-2): 65-74.
Seiler, F., K. Kamino, M. Emura, U. Mohr and J. Thomale (1997), "Formation and persistence of the miscoding DNA alkylation product O6-ethylguanine in male germ cells of the hamster", Mutat. Res., 385(3): 205-211.
Shrivastav, N., D. Li and J.M. Essignmann (2010), "Chemical biology of mutagenesis and DNA repair: cellular response to DNA alkylation", Carcinogenesis, 31(1): 59-70.
van Zeeland, A.A., A. de Groot and A. Neuhäuser-Klaus (1990), "DNA adduct formation in mouse testis by ethylating agents: a comparison with germ-cell mutagenesis", Mutat. Res., 231(1):55-62.
Wyatt, M.D., J.M. Allan, A.Y. Lau, T.E. Ellenberger, L.D. Samson (1999), "3-methyladenine DNA glycosylases: structure, function, and biological importance", Bioessays, 21(8): 668-676.
York S.J. and P. Modrich (2006), "Mismatch repair-dependent iterative excision at irreparable O6-methylguanine lesions in human nuclear extracts", J. Biol. Chem., 281(32): 22674-22683.